Automatic matches of the figure's words to Homo sapiens gene names (unchecked): EGF, IL6, STAT3, CREB3L3, SMAD4, EPO, HAMP, HFE, ERFE, TFRC, CP, TF, HPX, HP, CD163, SLC40A1, HMOX1, SLC48A1, MCOLN1, FES, CIAO2B, MMS19

Caption: The iron homeostasis signaling pathway in aged mice after ICH compared with the corresponding sham controls (by IPA software)
Paper: Age-related changes after intracerebral hemorrhage: a comparative proteomics analysis of perihematomal tissue. Xinhui Li, et al. Exp Biol Med (Maywood). 2024;249(NA). PMC11001198, F6
Pathway figure: Age-related changes after intracerebral hemorrhage: a comparative proteomics analysis of perihematomal tissue
